Organism: Clostridium sporogenes (strain ATCC 15579)

Member: 3-(aryl)acrylate reductase, gene acdA, UniProt J7TF92, EC 1.3.8.15
  (E)-cinnamate + reduced [electron-transfer flavoprotein] => 3-phenylpropanoate + oxidized [electron-transfer flavoprotein] + H(+) [RHEA:59996] PMID:29168502
  (E)-4-coumarate + reduced [electron-transfer flavoprotein] => phloretate + oxidized [electron-transfer flavoprotein] + H(+) [RHEA:59992] PMID:29168502
  (E)-3-(indol-3-yl)acrylate + reduced [electron-transfer flavoprotein] => indole-3-propanoate + oxidized [electron-transfer flavoprotein] + H(+) [RHEA:60104] PMID:29168502
  Cofactors: FAD
  Evidence for the pathway: experimental (PMID:29168502)
Member: Aromatic 2-oxoacid reductase, gene fldH, UniProt J7SHB8, EC 1.1.1.110
  3-phenylpyruvate + NADH + H(+) => (R)-3-phenyllactate + NAD(+) [RHEA:38351] PMID:29168502, PMID:4384683
  3-(4-hydroxyphenyl)pyruvate + NADH + H(+) => (2R)-2-hydroxy-3-(4-hydroxyphenyl)propanoate + NAD(+) [RHEA:10780] PMID:29168502, PMID:4384683
  indole-3-pyruvate + NADH + H(+) => 3-(indol-3-yl)lactate + NAD(+) [RHEA:20133] PMID:29168502, PMID:4384683
  Function: Essential for the reductive metabolism of L-phenylalanine, L-tyrosine and L-tryptophan (PubMed:29168502). Catalyzes the conversion of phenylpyruvic acid to phenyllactic acid, 4-hydroxy-phenylpyruvic acid to 4-hydroxy-phenyllactic acid, and indolepyruvic acid to indolelactic acid (PubMed:29168502, PubMed:4384683).
  Evidence for the pathway: experimental (PMID:29168502)

Pathway: Amino-acid degradation in Clostridium sporogenes (strain ATCC 15579).
